# NsrR regulon

Organism: Shewanella woodyi ATCC 51908
Source: RegPrecise 3
Regulator type: Transcription factor
Regulation mode: repressor
Size: 5 genes in 3 operons
Method: comparative genomics reconstruction; positions are relative to the first gene's start codon

Regulated operons:
Operon Ssed_4366-Ssed_4367
  Site: ACATGCGAAAAATATACAGGT at -139 (score 5)
  Ssed_4366 (Swoo_4755): hydroxylamine oxidoreductase
  Ssed_4367 (Swoo_4756): NapC/NirT cytochrome c domain protein
Operon hcp-hcr
  Site: ACATGCAAATAAAAAGCATGA at -42 (score 5.4)
  hcp (Swoo_1260): Hydroxylamine reductase (EC 1.7.-.-)
  hcr (Swoo_1261): NADH oxidoreductase hcr (EC 1.-.-.-)
Operon dnrN
  Site: ACATGCAAATACAAAGCAGCT at -33 (score 4.9)
  dnrN (Swoo_0492): Nitric oxide-dependent regulator DnrN or NorA

Biological process: Nitrosative stress response
Effector: Nitric oxide
Regulator family: Rrf2
Regulator locus tag: Swoo_4881
Regulog: NsrR - Shewanellaceae
